Pathway figure: Enantioselective CBS‐reduction of the ketones (R)‐8 f and (S)‐8 f provides a pathway towards the 1,3‐substituted N‐pyrrolyl‐alcohols 14 a–d
Paper: Pyrrole‐Protected β‐Aminoalkylzinc Reagents for the Enantioselective Synthesis of Amino‐Derivatives. Marcel Leroux, et al. Chemistry. 2020 Jul 22;26(41):8951-8957. PMC7497206, Scheme 9

Caption: Enantioselective CBS‐reduction of the ketones (R)‐8 f and (S)‐8 f provides a pathway towards the 1,3‐substituted N‐pyrrolyl‐alcohols 14 a–d.
